A lipid-related gene of Rattus norvegicus (LIPID MAPS Proteome Database).

Cofactor: Note=Pyridoxal phosphate. ;
Similarity: Belongs to the class-II pyridoxal-phosphate-dependent aminotransferase family
KEGG pathways: Ceramide biosynthesis; Metabolic pathways; Sphingolipid metabolism; Sphingosine biosynthesis
GO function: pyridoxal phosphate binding (IEA); transferase activity (IEA)
GO process: biosynthetic process (IEA)
Domains: Aminotransferase, class I/classII; Aminotransferase, class-II, pyridoxal-phosphate binding site; Pyridoxal phosphate-dependent transferase; Pyridoxal phosphate-dependent transferase, major region, subdomain 1; Pyridoxal phosphate-dependent transferase, major region, subdomain 2

This is Sptlc2, serine palmitoyltransferase, long chain base subunit 2 (Rattus norvegicus).